MNXR123331: reaction in the MetaNetX namespace

Reaction: NADH + H(+) + 2 a quinone = 2 a semiquinone + NAD(+)
Mass and charge balanced.
Compounds:
- NADH (MNXM10; chebi:57945), C21H27N7O14P2, charge -2, SMILES NC(=O)C1=CN([C@@H]2O[C@H](COP(=O)([O-])OP(=O)([O-])OC[C@H]3O[C@@H](N4C=NC5=C4N=CN=C5N)[C@H](O)[C@@H]3O)[C@@H](O)[C@H]2O)C=CC1
- H(+) (MNXM1; mnx:PROTON), H, charge 1, SMILES [H+]
- a quinone (MNXM2499; metacycM:Quinones), C6O2*4, charge 0, SMILES [*]C1=C([*])C(=O)C([*])=C([*])C1=O
- a semiquinone (MNXM730658; metacycM:Semiquinones), C6HO2*4, charge 0, SMILES [*]C1=C([*])C(O)=C([*])C([*])=C1[O]
- NAD(+) (MNXM8; chebi:57540), C21H26N7O14P2, charge -1, SMILES NC(=O)C1=CC=C[N+]([C@@H]2O[C@H](COP(=O)([O-])OP(=O)([O-])OC[C@H]3O[C@@H](N4C=NC5=C4N=CN=C5N)[C@H](O)[C@@H]3O)[C@@H](O)[C@H]2O)=C1
EC numbers: 1.6.5

The same reaction in each source database:
- MetaCyc RXN0-6722: 2 a quinone + NADH + H+ => NAD+ + 2 a semiquinone
